# ITK
Type: protein
Organism: Homo sapiens
Identifier: Q08881
Protein name: Tyrosine-protein kinase ITK/TSK

Targets:
1. ITK up-regulates the activity of BMX by phosphorylation at Tyr224, Tyr216. PMID 12573241
2. ITK up-regulates the activity of CD28 by phosphorylation at Tyr206, Tyr191, Tyr218. PMID 8992971
3. ITK up-regulates CD28 by phosphorylation at Tyr191, Tyr218, Tyr209. PMID 22936936, PMID 8992971
4. ITK up-regulates the activity of GNA13 by phosphorylation. PMID 23454662
5. ITK up-regulates the activity of HAVCR2 by phosphorylation at Tyr265. PMID 17069754
6. ITK up-regulates the activity of ITK by phosphorylation at Tyr180. PMID 12842872
7. ITK up-regulates PLCG1 by phosphorylation. PMID 20519342
8. ITK up-regulates SIGLEC10 by phosphorylation at Tyr667, Tyr597. PMID 11733002
9. ITK up-regulates TEC by phosphorylation at Tyr206. PMID 12573241
10. ITK down-regulates the activity of BTK by phosphorylation at Tyr223. PMID 12573241